Arhgef28-Mapk8-MAPK8IP1 complex
Organism: Mammalia
Source: CORUM 5.0

Subunits:
- Arhgef28
- MAPK8IP1
- Mapk8